Lasp1 (MGI:MGI:109656)
GO-CAM causal activity model. Organism: Mus musculus.

Annotated activities:
- Lasp1 has actin filament binding [PMID 15465019]
- Lasp1 has protein binding; input Lpp [PMID 15465019]
- Lasp1 has protein binding; input Ankrd54 [PMID 19064729]
- Lasp1 has protein binding; input Vasp [PMID 15465019]
- Lasp1 has protein binding; input Zyx [PMID 15465019]
Other statements:
- Lasp1 (located in cytoplasm) [PMID 15465019]
- Lasp1 (located in focal adhesion) [PMID 15465019]